C1y-C5a:*-*:C1y+C2x+O1a-C6a+C2b+O5a; C1y-C6a:C8y+*-*+O6a:C1y+O1a-C5a+O6a; C8y-C8y:C1y+*-*+O1a:C8x+C8y-C8x+C8y
KEGG reaction class RC03015 (atom-type changes at the reaction centre, the different atoms and the matched atoms)

Substrate-product pairs
- cis-4-(7-Hydroxtpyren-8-yl)-2-oxobut-3-enoate / Benzo[a]pyrene-cis-7,8-dihydrodiol

Reactions
- Benzo[a]pyrene-cis-7,8-dihydrodiol + Oxygen <=> cis-4-(7-Hydroxtpyren-8-yl)-2-oxobut-3-enoate (R09182)

Pathways
- Polycyclic aromatic hydrocarbon degradation (rn00624)
- Microbial metabolism in diverse environments (rn01120)
